Complex: HUSH complex
Species: Homo sapiens
Database: CORUM
Description: The HUSH complex mediates epigenetic regulation of both endogenous and viral genes at heterochromatic loci marked by H3K9me3.
Synonyms: Human silencing hub complex
Functions: chromatin binding; nucleus; negative regulation of gene expression
Cell line: KBM7 cells
Purification: coimmunoprecipitation
Reference: PMID 26022416

Subunits (3):
- MPHOSPH8 (M-phase phosphoprotein 8): M-phase phosphoprotein 8
- PPHLN1 (periphilin 1): Periphilin-1
- TASOR (transcription activation suppressor): Protein TASOR
